Collagen type X trimer
Organism: Mus musculus
Complex Portal accession: CPX-2971
Also called: Type X collagen
Assembly: Homotrimer

Major constituent of the pericellular matrix of hypertrophic chondrocytes within the cartilage growth plate, and the expression of collagen X during endochondral ossification is intimately linked to the onset of cartilage calcification and extracellular matrix remodeling. Collagen X interactions within the cartilage extracellular matrix may establish the correct microenvironment for matrix mineralization and subsequent bone development.

Properties: Triple-helices consisting of about 1000 amino acids per chain forming a coiled coil structure. Each polypeptide forms a left-handed helix in which every third residue, glycine, comes into the centre of the superhelix.

Gene Ontology: extracellular matrix (GO:0031012); collagen type X trimer (GO:0005599); extracellular matrix structural constituent (GO:0005201); calcium ion binding (GO:0005509)

Components:
1. Col10a1 (Collagen alpha-1(X) chain, UniProt Q05306), 3 copies

Evidence: biological system reconstruction evidence based on orthology evidence used in manual assertion (ECO:0005544)
References: PMID 1916105, PMID 17876790